Cadmium (part 28 of 30)
Mus musculus, Comparative Toxicogenomics Database, MeSH D002104

- [[Cadmium co-treated with Arsenic co-treated with Mercury co-treated with Diclofenac co-treated with flumequine] affects glucose metabolic process] which results in decreased abundance of Glucose, in Plasma (PMID 38945390)
- Sodium Selenite inhibits the reaction [[[Cadmium co-treated with Arsenic co-treated with Mercury co-treated with Diclofenac co-treated with flumequine] affects glucose metabolic process] which results in decreased abundance of Glucose], in Plasma (PMID 38945390)
- [Cadmium Chloride results in increased abundance of Cadmium] which results in decreased glutamate secretion, in Neurons, Cell Line, Tumor (PMID 30614199)
- Cadmium results in decreased glutathione biosynthetic process, in Kidney (PMID 22467032)
- caffeic acid phenethyl ester inhibits the reaction [Cadmium results in decreased glutathione biosynthetic process], in Kidney (PMID 22467032)
- Cadmium affects glutathione metabolic process, in Kidney (PMID 37270049)
- Cadmium affects glutathione metabolic process, in RAW 264.7 Cells (PMID 26363317)
- Cadmium affects glutathione metabolic process, in Testis, Cell Line, Transformed (PMID 30717178)
- [Cadmium affects glutathione metabolic process] which affects the abundance of Glutathione, in RAW 264.7 Cells (PMID 26363317)
- [Cadmium affects glutathione metabolic process] which results in decreased abundance of Glutathione, in Kidney (PMID 37270049)
- [Cadmium affects glutathione metabolic process] which results in decreased abundance of Glutathione, in Testis, Cell Line, Transformed (PMID 30717178)
- [Cadmium affects glutathione metabolic process] which results in decreased abundance of Glutathione Disulfide, in Kidney (PMID 37270049)
- [Cadmium Chloride results in increased abundance of Cadmium] which affects glutathione metabolic process, in Hippocampus (PMID 32735850)
- [Cadmium Chloride results in increased abundance of Cadmium] which affects glutathione metabolic process, in Serum (PMID 31876186)
- [[Cadmium Chloride results in increased abundance of Cadmium] which affects glutathione metabolic process] which results in decreased abundance of Glutathione, in Hippocampus (PMID 32735850)
- [[Cadmium Chloride results in increased abundance of Cadmium] which affects glutathione metabolic process] which results in decreased abundance of Glutathione, in Serum (PMID 31876186)
- Curcumin inhibits the reaction [[[Cadmium Chloride results in increased abundance of Cadmium] which affects glutathione metabolic process] which results in decreased abundance of Glutathione], in Hippocampus (PMID 32735850)
- Curcumin inhibits the reaction [[[Cadmium Chloride results in increased abundance of Cadmium] which affects glutathione metabolic process] which results in decreased abundance of Glutathione], in Serum (PMID 31876186)
- Pioglitazone inhibits the reaction [[[Cadmium Chloride results in increased abundance of Cadmium] which affects glutathione metabolic process] which results in decreased abundance of Glutathione], in Hippocampus (PMID 32735850)
- sulforaphane inhibits the reaction [[Cadmium affects glutathione metabolic process] which results in decreased abundance of Glutathione], in Testis, Cell Line, Transformed (PMID 30717178)
- [Cadmium Chloride results in increased abundance of Cadmium] which results in decreased glutathione peroxidase activity, in Liver, Cell Line (PMID 34952138)
- [Cadmium Chloride results in increased abundance of Cadmium] which results in decreased glutathione peroxidase activity, in Blood (PMID 31876186)
- [Cadmium co-treated with Arsenic co-treated with Mercury co-treated with Diclofenac co-treated with flumequine] results in decreased glutathione peroxidase activity, in Liver (PMID 38945390)
- [Cadmium co-treated with imidacloprid] results in decreased glutathione peroxidase activity, in Kidney (PMID 39842396)
- [Cadmium co-treated with imidacloprid] results in decreased glutathione peroxidase activity, in Liver (PMID 39842396)
- Cadmium results in decreased glutathione peroxidase activity, in Kidney (PMID 37270049, 39842396)
- Cadmium results in decreased glutathione peroxidase activity, in Liver (PMID 39842396)
- Cadmium results in decreased glutathione peroxidase activity, in Testis, Cell Line, Transformed (PMID 30717178)
- Cadmium results in decreased glutathione peroxidase activity, in Hippocampus (PMID 36336035)
- Curcumin inhibits the reaction [[Cadmium Chloride results in increased abundance of Cadmium] which results in decreased glutathione peroxidase activity], in Blood (PMID 31876186)
- [Sodium Selenite co-treated with Cadmium co-treated with Arsenic co-treated with Mercury co-treated with Diclofenac co-treated with flumequine] results in decreased glutathione peroxidase activity, in Liver (PMID 38945390)
- sulforaphane inhibits the reaction [Cadmium results in decreased glutathione peroxidase activity], in Testis, Cell Line, Transformed (PMID 30717178)
- Cadmium results in increased glutathione transferase activity, in RAW 264.7 Cells (PMID 26363317)
- Cadmium affects glycogen metabolic process, in Kidney (PMID 37270049)
- [Cadmium affects glycogen metabolic process] which results in increased abundance of Glycogen, in Kidney (PMID 37270049)
- [Cadmium co-treated with Arsenic co-treated with Mercury co-treated with Diclofenac co-treated with flumequine] affects glycogen metabolic process, in Liver (PMID 38945390)
- [[Cadmium co-treated with Arsenic co-treated with Mercury co-treated with Diclofenac co-treated with flumequine] affects glycogen metabolic process] which results in decreased abundance of Glycogen, in Liver (PMID 38945390)
- Sodium Selenite inhibits the reaction [[[Cadmium co-treated with Arsenic co-treated with Mercury co-treated with Diclofenac co-treated with flumequine] affects glycogen metabolic process] which results in decreased abundance of Glycogen], in Liver (PMID 38945390)
- [[Cadmium Chloride results in increased abundance of Cadmium] which affects oxidative phosphorylation] which results in increased glycolytic process, in Lung (PMID 34481905)
- Cadmium promotes the reaction [ITPR3 mutant form results in increased grooming behavior] (PMID 37047547)
- [ITPR3 mutant form results in increased susceptibility to Cadmium] which results in increased grooming behavior (PMID 37047547)
- Cadmium affects heart contraction, in Heart (PMID 23902534)
- Decitabine inhibits the reaction [Cadmium affects heart contraction], in Heart (PMID 23902534)
- [Cadmium Chloride results in increased abundance of Cadmium] which affects heart growth, in Embryo, Mammalian, Heart (PMID 35770551)
- [Cadmium Chloride results in increased abundance of Cadmium] which results in decreased hematopoietic stem cell differentiation, in Hematopoietic Stem Cells (PMID 29939372)
- [[[Cadmium Chloride results in increased abundance of Cadmium] which results in increased activity of CDC42 protein] which results in increased positive regulation of non-canonical Wnt signaling pathway] which results in decreased hematopoietic stem cell differentiation, in Hematopoietic Stem Cells (PMID 29939372)
- [Cadmium co-treated with Arsenic co-treated with Mercury co-treated with Diclofenac co-treated with flumequine] affects hemopoiesis, in Bone Marrow (PMID 38945390)
- Cadmium affects histone H3-K9 methylation, in Oocytes (PMID 29684212)
- Cadmium affects histone H4-K12 acetylation, in Oocytes (PMID 29684212)
- Cadmium affects host-mediated regulation of intestinal microbiota composition, in Intestines (PMID 35934034)
- [Cadmium Chloride results in increased abundance of Cadmium] which results in increased hydrogen peroxide metabolic process, in Serum (PMID 31876186)
- [[Cadmium Chloride results in increased abundance of Cadmium] which results in increased hydrogen peroxide metabolic process] which results in increased abundance of Hydrogen Peroxide, in Serum (PMID 31876186)
- Curcumin inhibits the reaction [[[Cadmium Chloride results in increased abundance of Cadmium] which results in increased hydrogen peroxide metabolic process] which results in increased abundance of Hydrogen Peroxide], in Serum (PMID 31876186)
- [Cadmium Chloride results in increased abundance of Cadmium] which affects hydrogen sulfide metabolic process, in Myoblasts, Cell Line, Transformed (PMID 31048218)
- [Cadmium Chloride results in increased abundance of Cadmium] which affects hydrogen sulfide metabolic process, in Tibia, Muscle, Skeletal (PMID 31048218)
- [[Cadmium Chloride results in increased abundance of Cadmium] which affects hydrogen sulfide metabolic process] which results in increased abundance of Hydrogen Sulfide, in Myoblasts, Cell Line, Transformed (PMID 31048218)
- [[Cadmium Chloride results in increased abundance of Cadmium] which affects hydrogen sulfide metabolic process] which results in increased abundance of Hydrogen Sulfide, in Tibia, Muscle, Skeletal (PMID 31048218)
- Asian ginseng inhibits the reaction [[cadmium sulfate results in increased abundance of Cadmium] which results in increased inflammatory response], in Lung (PMID 36090678)
- [Cadmium Chloride results in increased abundance of Cadmium] which results in increased inflammatory response, in Lung (PMID 37022104)
- [cadmium sulfate results in increased abundance of Cadmium] which results in increased inflammatory response, in Lung (PMID 36090678)
- Dexamethasone inhibits the reaction [[cadmium sulfate results in increased abundance of Cadmium] which results in increased inflammatory response], in Lung (PMID 36090678)
- Polystyrenes promotes the reaction [[Cadmium Chloride results in increased abundance of Cadmium] which results in increased inflammatory response], in Lung (PMID 37022104)
- [Cadmium Chloride results in increased abundance of Cadmium] which results in decreased inhibin secretion, in Serum (PMID 28119612)
- Polydeoxyribonucleotides inhibits the reaction [[Cadmium Chloride results in increased abundance of Cadmium] which results in decreased inhibin secretion], in Serum (PMID 28119612)
- [Ampicillin co-treated with Vancomycin co-treated with Metronidazole co-treated with Neomycin co-treated with Amphotericin B] inhibits the reaction [[Cadmium results in decreased intestinal epithelial structure maintenance] which results in increased transport of fluorescein isothiocyanate dextran], in Intestines (PMID 32033263)
- Cadmium results in decreased intestinal epithelial structure maintenance, in Intestines (PMID 32033263)
- [Cadmium results in decreased intestinal epithelial structure maintenance] which results in increased transport of fluorescein isothiocyanate dextran, in Intestines (PMID 32033263)
- Cadmium results in decreased intracellular distribution of mitochondria, in Oocytes (PMID 29684212)
- [Cadmium Chloride results in increased abundance of Cadmium] which results in decreased iron ion binding, in Body Regions (PMID 32645461)
- [Cadmium Chloride results in increased abundance of Cadmium] which affects iron ion homeostasis, in Lung (PMID 37022104)
- [[Cadmium Chloride results in increased abundance of Cadmium] which affects iron ion homeostasis] which results in increased abundance of Iron, in Lung (PMID 37022104)
- Polystyrenes inhibits the reaction [[[Cadmium Chloride results in increased abundance of Cadmium] which affects iron ion homeostasis] which results in increased abundance of Iron], in Lung (PMID 37022104)
- [Cadmium co-treated with Mercury] results in increased kidney development, in Kidney (PMID 30629257)
- [Cadmium Chloride results in increased abundance of Cadmium] which results in increased labyrinthine layer development, in Embryo, Mammalian, Placenta (PMID 35770551)
- Cadmium results in increased lactate dehydrogenase activity, in Testis, Cell Line, Transformed, Extracellular Fluid (PMID 30717178)
- Cadmium results in increased lactate dehydrogenase activity, in Sertoli Cells, Cell Line, Transformed (PMID 30029485)
- sulforaphane inhibits the reaction [Cadmium results in increased lactate dehydrogenase activity], in Testis, Cell Line, Transformed, Extracellular Fluid (PMID 30717178)
- sulforaphane inhibits the reaction [Cadmium results in increased lactate dehydrogenase activity], in Sertoli Cells, Cell Line, Transformed (PMID 30029485)
- Cadmium affects lactate metabolic process, in Serum (PMID 32711312)
- [Cadmium affects lactate metabolic process] which results in increased abundance of Lactic Acid, in Serum (PMID 32711312)
- [Cadmium Chloride results in increased abundance of Cadmium] which affects lactate metabolic process, in Insulin-Secreting Cells, Cells, Cultured (PMID 33038468)
- [[Cadmium Chloride results in increased abundance of Cadmium] which affects lactate metabolic process] which results in increased abundance of Lactic Acid, in Insulin-Secreting Cells, Cells, Cultured (PMID 33038468)
- Cadmium promotes the reaction [[Dextran Sulfate affects lactate metabolic process] which results in increased abundance of Lactic Acid], in Serum (PMID 32711312)
- [Cadmium Chloride results in increased abundance of Cadmium] which results in increased lactic acid secretion, in Lung (PMID 32917723)
- [Cadmium co-treated with Arsenic co-treated with Mercury co-treated with Diclofenac co-treated with flumequine] affects lactose metabolic process, in Plasma (PMID 38945390)
- [[Cadmium co-treated with Arsenic co-treated with Mercury co-treated with Diclofenac co-treated with flumequine] affects lactose metabolic process] which results in increased abundance of Lactose, in Plasma (PMID 38945390)
- Sodium Selenite inhibits the reaction [[[Cadmium co-treated with Arsenic co-treated with Mercury co-treated with Diclofenac co-treated with flumequine] affects lactose metabolic process] which results in increased abundance of Lactose], in Plasma (PMID 38945390)
- Cadmium results in increased L-alanine:2-oxoglutarate aminotransferase activity, in Liver (PMID 32033263)
- [Cadmium results in increased L-alanine:2-oxoglutarate aminotransferase activity] which results in increased activity of GPT protein, in Liver (PMID 32033263)
- [Carbon Tetrachloride co-treated with Cadmium] results in increased L-alanine:2-oxoglutarate aminotransferase activity, in Serum (PMID 33866181)
- [[Carbon Tetrachloride co-treated with Cadmium] results in increased L-alanine:2-oxoglutarate aminotransferase activity] which results in increased activity of GPT protein, in Serum (PMID 33866181)
- [Cadmium Chloride results in increased abundance of Cadmium] which affects L-ascorbic acid metabolic process, in Testis (PMID 34791780)
- [[Cadmium Chloride results in increased abundance of Cadmium] which affects L-ascorbic acid metabolic process] which results in decreased abundance of Ascorbic Acid, in Testis (PMID 34791780)
- caffeic acid phenethyl ester inhibits the reaction [[[Cadmium Chloride results in increased abundance of Cadmium] which affects L-ascorbic acid metabolic process] which results in decreased abundance of Ascorbic Acid], in Testis (PMID 34791780)
- [Cadmium Chloride results in increased abundance of Cadmium] which results in increased L-aspartate:2-oxoglutarate aminotransferase activity, in Serum (PMID 33359024)
- Cadmium results in increased L-aspartate:2-oxoglutarate aminotransferase activity, in Serum (PMID 33642518)
- Cadmium results in increased L-aspartate:2-oxoglutarate aminotransferase activity, in Liver (PMID 32033263)
- [Carbon Tetrachloride co-treated with Cadmium] results in increased L-aspartate:2-oxoglutarate aminotransferase activity, in Serum (PMID 33866181)
- [Cadmium Chloride results in increased abundance of Cadmium] which results in decreased learning or memory, in CA1 Region, Hippocampal, Neurons (PMID 38579196)
- Cadmium results in decreased learning or memory, in Hippocampus (PMID 29029324)
- [Cadmium Chloride results in increased abundance of Cadmium] which results in increased leukocyte migration involved in inflammatory response, in Liver (PMID 33359024)
- [Cadmium Chloride results in increased abundance of Cadmium] which results in increased leukocyte migration involved in inflammatory response, in Lung (PMID 39396604)
- [[Cadmium Chloride results in increased abundance of Cadmium] which results in increased leukocyte migration involved in inflammatory response] which results in increased macrophage migration, in Lung (PMID 39396604)
- [[Cadmium Chloride results in increased abundance of Cadmium] which results in increased leukocyte migration involved in inflammatory response] which results in increased neutrophil migration, in Lung (PMID 39396604)
- [Cadmium co-treated with 2,2',4,4'-tetrabromodiphenyl ether] results in increased leukocyte migration involved in inflammatory response, in Kidney (PMID 37357614)
- [Cadmium co-treated with Arsenic co-treated with Mercury co-treated with Diclofenac co-treated with flumequine] results in increased leukocyte migration involved in inflammatory response, in Liver, Capillaries (PMID 38945390)
- Cadmium promotes the reaction [Dextran Sulfate results in increased leukocyte migration involved in inflammatory response], in Colon (PMID 32711312)
- Cadmium results in increased leukocyte migration involved in inflammatory response, in Kidney (PMID 37270049)
- Cadmium results in increased leukocyte migration involved in inflammatory response, in Liver (PMID 35934034)
- fexaramine inhibits the reaction [Cadmium results in increased leukocyte migration involved in inflammatory response], in Liver (PMID 35934034)
- Sodium Selenite inhibits the reaction [[Cadmium co-treated with Arsenic co-treated with Mercury co-treated with Diclofenac co-treated with flumequine] results in increased leukocyte migration involved in inflammatory response], in Liver, Capillaries (PMID 38945390)
- [Cadmium Chloride results in increased abundance of Cadmium] which affects lipid catabolic process, in Kidney (PMID 33398418)
- [Cadmium Chloride results in increased abundance of Cadmium] which affects lipid catabolic process, in Hippocampus (PMID 32735850)
- [[Cadmium Chloride results in increased abundance of Cadmium] which affects lipid catabolic process] which results in increased abundance of 4-hydroxy-2-nonenal, in Kidney (PMID 33398418)
- [[Cadmium Chloride results in increased abundance of Cadmium] which affects lipid catabolic process] which results in increased abundance of Malondialdehyde, in Hippocampus (PMID 32735850)
- Curcumin inhibits the reaction [[[Cadmium Chloride results in increased abundance of Cadmium] which affects lipid catabolic process] which results in increased abundance of Malondialdehyde], in Hippocampus (PMID 32735850)
- NFE2L2 protein affects the reaction [[[Cadmium Chloride results in increased abundance of Cadmium] which affects lipid catabolic process] which results in increased abundance of 4-hydroxy-2-nonenal], in Kidney (PMID 33398418)
- Pioglitazone inhibits the reaction [[[Cadmium Chloride results in increased abundance of Cadmium] which affects lipid catabolic process] which results in increased abundance of Malondialdehyde], in Hippocampus (PMID 32735850)
- [Cadmium Chloride results in increased abundance of Cadmium] which results in increased lipid droplet formation, in Liver (PMID 37236586)
- [Carbon Tetrachloride co-treated with Cadmium] results in increased lipid droplet formation, in Liver (PMID 33866181)
- METTL3 protein inhibits the reaction [[Cadmium Chloride results in increased abundance of Cadmium] which results in increased lipid droplet formation], in Liver (PMID 37236586)
- [Cadmium Chloride results in increased abundance of Cadmium] which affects lipid homeostasis, in Lung (PMID 30529385)
- Cadmium affects lipid metabolic process, in Kidney (PMID 39842396)
- [Cadmium affects lipid metabolic process] which results in decreased abundance of Docosahexaenoic Acids, in Liver (PMID 39842396)
- [Cadmium affects lipid metabolic process] which results in decreased abundance of Docosahexaenoic Acids, in Kidney (PMID 39842396)
- [Cadmium affects lipid metabolic process] which results in decreased abundance of Linolenic Acids, in Kidney (PMID 39842396)
- [Cadmium affects lipid metabolic process] which results in decreased abundance of n-benzyl palmitamide, in Kidney (PMID 39842396)
- [Cadmium affects lipid metabolic process] which results in decreased abundance of Oleic Acid, in Kidney (PMID 39842396)
- [Cadmium affects lipid metabolic process] which results in decreased abundance of Palmitic Acid, in Kidney (PMID 39842396)
- [Cadmium affects lipid metabolic process] which results in decreased abundance of stearoylethanolamide, in Kidney (PMID 39842396)
- [Cadmium co-treated with imidacloprid] affects lipid metabolic process, in Liver (PMID 39842396)
- [[Cadmium co-treated with imidacloprid] affects lipid metabolic process] which results in decreased abundance of Docosahexaenoic Acids, in Liver (PMID 39842396)
- [[Cadmium co-treated with imidacloprid] affects lipid metabolic process] which results in decreased abundance of stearoylethanolamide, in Liver (PMID 39842396)
- [imidacloprid co-treated with Cadmium] affects lipid metabolic process, in Kidney (PMID 39842396)
- [[imidacloprid co-treated with Cadmium] affects lipid metabolic process] which results in decreased abundance of Docosahexaenoic Acids, in Kidney (PMID 39842396)
- [[imidacloprid co-treated with Cadmium] affects lipid metabolic process] which results in decreased abundance of Linolenic Acids, in Kidney (PMID 39842396)
- [[imidacloprid co-treated with Cadmium] affects lipid metabolic process] which results in decreased abundance of n-benzyl palmitamide, in Kidney (PMID 39842396)
- [[imidacloprid co-treated with Cadmium] affects lipid metabolic process] which results in decreased abundance of Oleic Acid, in Kidney (PMID 39842396)
- [[imidacloprid co-treated with Cadmium] affects lipid metabolic process] which results in decreased abundance of Palmitic Acid, in Kidney (PMID 39842396)
- [[imidacloprid co-treated with Cadmium] affects lipid metabolic process] which results in decreased abundance of stearoylethanolamide, in Kidney (PMID 39842396)
- [Cadmium Chloride results in increased abundance of Cadmium] which results in increased lipid oxidation, in Serum (PMID 31876186)
- [[Cadmium Chloride results in increased abundance of Cadmium] which results in increased lipid oxidation] which results in increased abundance of Malondialdehyde, in Serum (PMID 31876186)
- [Cadmium co-treated with Arsenic co-treated with Mercury co-treated with Diclofenac co-treated with flumequine] affects lipid oxidation, in Liver (PMID 38945390)
- [[Cadmium co-treated with Arsenic co-treated with Mercury co-treated with Diclofenac co-treated with flumequine] affects lipid oxidation] which results in decreased abundance of Malondialdehyde, in Liver (PMID 38945390)
- Cadmium inhibits the reaction [[imidacloprid results in increased lipid oxidation] which results in increased abundance of Malondialdehyde], in Liver (PMID 39842396)
- Cadmium results in increased lipid oxidation, in Liver (PMID 39842396)
- Cadmium results in increased lipid oxidation, in Testis, Cell Line, Transformed (PMID 30717178)
- Cadmium results in increased lipid oxidation, in Hippocampus (PMID 36336035)
- [Cadmium results in increased lipid oxidation] which results in increased abundance of Malondialdehyde, in Liver (PMID 39842396)
- [Cadmium results in increased lipid oxidation] which results in increased abundance of Malondialdehyde, in Hippocampus (PMID 36336035)
- [Cadmium results in increased lipid oxidation] which results in increased secretion of Malondialdehyde, in Testis, Cell Line, Transformed (PMID 30717178)
- Curcumin inhibits the reaction [[[Cadmium Chloride results in increased abundance of Cadmium] which results in increased lipid oxidation] which results in increased abundance of Malondialdehyde], in Serum (PMID 31876186)
- imidacloprid inhibits the reaction [[Cadmium results in increased lipid oxidation] which results in increased abundance of Malondialdehyde], in Liver (PMID 39842396)
- Sodium Selenite inhibits the reaction [[[Cadmium co-treated with Arsenic co-treated with Mercury co-treated with Diclofenac co-treated with flumequine] affects lipid oxidation] which results in decreased abundance of Malondialdehyde], in Liver (PMID 38945390)
- sulforaphane inhibits the reaction [[Cadmium results in increased lipid oxidation] which results in increased secretion of Malondialdehyde], in Testis, Cell Line, Transformed (PMID 30717178)
- Cadmium affects lipopolysaccharide metabolic process, in Serum (PMID 35934034)
- Cadmium affects lipopolysaccharide metabolic process, in Liver (PMID 35934034)
- [Cadmium affects lipopolysaccharide metabolic process] which results in increased abundance of Lipopolysaccharides, in Serum (PMID 35934034)
- [Cadmium affects lipopolysaccharide metabolic process] which results in increased abundance of Lipopolysaccharides, in Liver (PMID 35934034)
- fexaramine inhibits the reaction [[Cadmium affects lipopolysaccharide metabolic process] which results in increased abundance of Lipopolysaccharides], in Serum (PMID 35934034)
- fexaramine inhibits the reaction [[Cadmium affects lipopolysaccharide metabolic process] which results in increased abundance of Lipopolysaccharides], in Liver (PMID 35934034)
- [Cadmium Chloride results in increased abundance of Cadmium] which affects liver development, in Embryo, Mammalian, Liver (PMID 35770551)
- [Cadmium Chloride results in increased abundance of Cadmium] which results in decreased locomotion involved in locomotory behavior (PMID 32735850)
- [CTH protein affects the susceptibility to [Cadmium Chloride results in increased abundance of Cadmium]] which affects locomotion involved in locomotory behavior (PMID 31166132)
- Curcumin inhibits the reaction [[Cadmium Chloride results in increased abundance of Cadmium] which results in decreased locomotion involved in locomotory behavior] (PMID 32735850)
- [NFE2L2 protein affects the susceptibility to [Cadmium Chloride results in increased abundance of Cadmium]] which affects locomotion involved in locomotory behavior (PMID 31166132)
- Pioglitazone inhibits the reaction [[Cadmium Chloride results in increased abundance of Cadmium] which results in decreased locomotion involved in locomotory behavior] (PMID 32735850)
- Cadmium promotes the reaction [ITPR3 mutant form results in decreased locomotory exploration behavior] (PMID 37047547)
- [ITPR3 mutant form results in increased susceptibility to Cadmium] which results in decreased locomotory exploration behavior (PMID 37047547)
- [Cadmium Chloride results in increased abundance of Cadmium] which affects lung growth, in Embryo, Mammalian, Lung (PMID 35770551)
- bafilomycin A1 inhibits the reaction [[Cadmium Chloride results in increased abundance of Cadmium] which results in increased lysosomal lumen acidification], in Liver, Cell Line (PMID 31862506)
- [Cadmium Chloride results in increased abundance of Cadmium] which results in increased lysosomal lumen acidification, in Liver, Cell Line (PMID 31862506)
- Cadmium results in increased lysosomal lumen acidification, in Aorta (PMID 22677345)
- [Cadmium Chloride results in increased abundance of Cadmium] which results in increased macrophage activation, in Liver (PMID 33359024)
- [Cadmium Chloride results in increased abundance of Cadmium] which results in increased macrophage activation, in Lung (PMID 32917723)
- [Cadmium Chloride results in increased abundance of Cadmium] which results in increased macrophage migration, in Testis (PMID 28119612)
- [Carbon Tetrachloride co-treated with Cadmium] results in increased macrophage migration, in Liver (PMID 33866181)
- [[Carbon Tetrachloride co-treated with Cadmium] results in increased macrophage migration] which results in increased expression of ADGRE1 protein, in Liver (PMID 33866181)
- Polydeoxyribonucleotides inhibits the reaction [[Cadmium Chloride results in increased abundance of Cadmium] which results in increased macrophage migration], in Testis (PMID 28119612)
- Cadmium results in increased macrophage proliferation, in Pulmonary Alveoli (PMID 27496894)
- [Cadmium Chloride results in increased abundance of Cadmium] which results in decreased male gonad development, in Testis (PMID 32199951)
- [Cadmium Chloride results in increased abundance of Cadmium] which affects manganese ion homeostasis, in Lung (PMID 37022104)
- [[Cadmium Chloride results in increased abundance of Cadmium] which affects manganese ion homeostasis] which results in increased abundance of Manganese, in Lung (PMID 37022104)
- Polystyrenes inhibits the reaction [[[Cadmium Chloride results in increased abundance of Cadmium] which affects manganese ion homeostasis] which results in increased abundance of Manganese], in Lung (PMID 37022104)
- [Cadmium Chloride results in increased abundance of Cadmium] which results in decreased megakaryocyte development, in Bone Marrow (PMID 35134237)
- [APOE gene polymorphism results in increased susceptibility to [Cadmium Chloride results in increased abundance of Cadmium]] which results in decreased memory (PMID 31626305)
- [Cadmium Chloride results in increased abundance of Cadmium] which affects memory (PMID 36336035)
- Cadmium results in decreased memory, in Hippocampus (PMID 32617577)
- MAP2K5 inhibits the reaction [Cadmium results in decreased memory], in Hippocampus (PMID 32617577)
- Cadmium affects metabolic process, in Lung (PMID 29656123)
- Cadmium affects metabolic process, in Liver (PMID 35934034)
- Cadmium affects metabolic process, in Brain (PMID 34381081)
- [Cadmium affects metabolic process] which results in decreased abundance of Dihydroxyphenylalanine, in Lung (PMID 29656123)
- [Cadmium affects metabolic process] which results in decreased abundance of Lysine, in Lung (PMID 29656123)
- [Cadmium affects metabolic process] which results in decreased abundance of N-acetylglutamic acid, in Lung (PMID 29656123)
- [Cadmium affects metabolic process] which results in increased abundance of 2-hydroxycaproate, in Brain (PMID 34381081)
